Penflutizide (JAN/INN)
KEGG drug D01241

Properties
Formula: C13H18F3N3O4S2
Exact mass: 401.0691
Mol weight: 401.43

Efficacy
Diuretic, Na+-Cl- symport inhibitor

Targets
SLC12A3 (TSC)

Class
Cardiovascular agent
DG03231  Antihypertensive
DG01749  Thiazide diuretic
DG01690  Sulfonamide diuretic
DG01749  Thiazide diuretic

Classification
Drug groups > Cardiovascular agent > DG03231  Antihypertensive > DG01749  Thiazide diuretic
Drug groups > Cardiovascular agent > DG01690  Sulfonamide diuretic > DG01749  Thiazide diuretic
Target-based classification of drugs > Transporters > Solute carrier family > SLC12 > SLC12A3 (TSC)

Comment
Thiazides

Cross-references
CAS: 1766-91-2
PubChem: 7848304
ChEBI: 31972
LigandBox: D01241
J-GLOBAL: J3.679J
